Reaction: L-proline (MNXM114) + ATP (MNXM3) = diphosphate (MNXM11) + Prolyl-AMP (MNXM168913)
Not balanced or not checked.

The same reaction in each source database:
- SABIO-RK: ATP + Proline = Diphosphate + Prolyl-AMP

Names: proline--tRNA ligase; amino acid--[acyl-carrier-protein] ligase
EC numbers: 6.1.1.15 (proline--tRNA ligase); 6.2.1.n2 (amino acid--[acyl-carrier-protein] ligase)
Source identifiers: SABIO-RK 13190
MetaNetX MNXR131826
